Epigenetic Regulation of Neuroinflammation in Parkinson’s Disease
Epigenetic Regulation of Neuroinflammation in Parkinson’s Disease. Madiha Rasheed, et al. Int J Mol Sci. 2021 May;22(9):4956. PMC8125491, F3

The landscape of synergic epigenetic interactions with MAPK signaling pathway in PD development. (A) MAPK signaling pathway is activated due to abnormal accumulation of α-synuclein, which activates glial cells and inflammatory cytokines. (i) Hypomethylation of the intron 1 of SNCA locus dysregulates SNCA gene transcription, leading to abnormal α-synuclein aggregation in the cytoplasm. This allows abnormal α-synuclein to enter the nucleus following oxidative stress and sequester DNMT1 into the cytoplasm, enhancing the hypomethylation of SNCA gene and causing dysregulated transcription. (ii) Meanwhile, HDAC inhibitors cause hyperacetylation of α-synuclein linked histones H2, H3, H4, and p300 promoter region of SNCA to induce α-synuclein aggregation. (iii) Synergic interaction of DNMT1, circSNCA, and cirs-7a suppresses miR-7 expression, which upregulated SNCA gene expression to trigger α-synuclein accumulation. (B) Similarly, LncHOTAIR1 and lncMALAT1 interact with miR-205 to overexpress LRRK2 and activates MAPK signaling pathway. (C) miR-34b/c interacts with PARK2 and DJ-1 to inhibit their neuroprotective role and activates glia cells. miR-494 and miR-4639 downregulate DJ-1 activity and upregulate nitric oxide ten folds to promote neuroinflammation. Moreover, lower expression of PGC-1α also contributes to MAPK signaling pathway activation. Altogether, these epigenetic mechanisms interact with each other and with MAPK signaling pathways to induce neuroinflammation in PD development. Note: ↓ shows downregulated expression, and ↑ shows an upregulated expression.

Automatic matches of the figure's words to Homo sapiens gene names (unchecked): DNMT1, SNCA, LRRK2, MIR4639
